Pathway: Toll like receptors
Organism: Homo sapiens
SIGNOR pathway: SIGNOR-TLRView

Causal relations, from stimulus to outcome:
1. MAP3K1 (Mitogen-activated protein kinase kinase kinase 1) up-regulates the activity of MEK1/2 (protein family) by phosphorylation.
  Evidence (PMID 8131746; Mus musculus, NIH-3T3 cell): Phosphorylation at ser-218 and ser-222 by map kinase kinase kinases (raf or mekk1) positively regulates mek1 kinase activity.
2. MAP3K1 up-regulates the activity of MAP2K7 by phosphorylation.
  Evidence (PMID 17110930; Homo sapiens, HEK-293 cell): Upon TNFα stimulation, MEKK1, ASK1, and TAK1 phosphorylate and activate MKK7, which in turn activates JNK
3. MAP3K1 up-regulates MAP2K7 by phosphorylation at Ser271 (ISGRLVDsKAKTRSA), Thr275 (LVDSKAKtRSAGCAA).
  Evidence (PMID 9312068; Homo sapiens): Here we show that jnkk2, a novel member of the map kinase kinase family, was phosphorylated and activated by mekk1
4. MAP3K1 up-regulates MAP2K6 by phosphorylation at Thr211 (LVDSVAKtIDAGCKP).
  Evidence (PMID 9712898; Homo sapiens): Both wild type and kinase-inactive mutant rip immunoprecipitates can active mkk6 in vitrohe sapks are activated by at least two meks, sapk/erk kinase-1 (sek1, also called mapk-kinase (mkk)) and mkk7
5. MAP3K1 destabilizes ERK1/2 (protein family) by polyubiquitination.
  Evidence (PMID 12049732; Homo sapiens, HEK-293 cell): ERK1/2 MAP kinases are important regulators in cellular signaling, whose activity is normally reversibly regulated by threonine-tyrosine phosphorylation. In contrast, we have found that stress-induced ERK1/2 activity is downregulated by ubiquitin/proteasome-mediated degradation of ERK1/2. The PHD domain of MEKK1, a RING finger-like structure, exhibited E3 ubiquitin ligase activity toward ERK2 in vitro and in vivo. Therefore, MEKK1 functions not only as an upstream activator of the ERK and JNK through its kinase domain, but also as an E3 ligase through its PHD domain, providing a negative regulatory mechanism for decreasing ERK1/2 activity.
6. PAMPs (stimulus) up-regulates TLRs (protein family) (indirect).
  Evidence (PMID 20404851; Homo sapiens): the discovery of Toll-like receptors (TLRs) in the mid-1990s showed that pathogen recognition by the innate immune system is instead actually specific, relying on germline-encoded pattern-recognition receptors (PRRs) that have evolved to detect components of foreign pathogens referred to as pathogen-associated molecular patterns (PAMPs)
7. DAMPS (stimulus) up-regulates the activity of TLRs (protein family) by binding.
  Evidence (PMID 25644504; Homo sapiens): The innate immune system is present in almost all multicellular organisms and its activation occurs in response to pathogens or tissue injury via pattern-recognition receptors (PRRs) that recognize pathogen-associated molecular patterns (PAMPs) or danger-associated molecular patterns (DAMPs)
8. MAP2K7 (Dual specificity mitogen-activated protein kinase kinase 7) up-regulates MAPK8 by phosphorylation at Tyr185 (TSFMMTPyVVTRYYR), Thr183 (AGTSFMMtPYVVTRY).
  Evidence (PMID 9312068; Homo sapiens): Jnk is activated by jnk-activating kinase 1 (jnkk1), a dual specificity protein kinase that phosphorylates jnk on threonine 183 and tyrosine 185 residues.
  Evidence (PMID 11062067; Homo sapiens): Jnk full activation requires the phosphorylation of a threonine and a tyrosine residue in a thr-pro-tyr motif, which can be catalysed by the protein kinases mitogen-activated protein kinase kinase (mkk)4 and mkk7. Mkk7 shows a striking preference for the threonine residue (thr-183).
9. MAP2K6 (Dual specificity mitogen-activated protein kinase kinase 6) up-regulates the activity of MAP2K6 by phosphorylation.
  Evidence (PMID 10347227; Homo sapiens, HEK-293 cell): However, the autocatalytic activities of both mkk6 and mkk7 were enhanced by their coexpression with either mekk3 or mekk2.
10. MAP2K6 up-regulates the activity of MAPK14 by phosphorylation at Tyr182 (TDDEMTGyVATRWYR), Thr180 (RHTDDEMtGYVATRW).
  Evidence (PMID 8974401; Homo sapiens, COS-7 cell): A MAP kinase kinase kinase (MAPKKK), termed ASK1, was identified that activated two different subgroups of MAP kinase kinases (MAPKK), SEK1 (or MKK4) and MKK3/MAPKK6 (or MKK6), which in turn activated stress-activated protein kinase (SAPK, also known as JNK; c-Jun amino-terminal kinase) and p38 subgroups of MAP kinases, respectively.
  Evidence (PMID 8622669; Chlorocebus aethiops): These data indicate that mkk6 phosphorylates p38 map kinase on thr-180 and tyr-182, the sites of phosphorylation that activate p38 map kinase
  Evidence (PMID 10480932; Homo sapiens): We have found that p38 mitogen-activated protein kinase, and its direct activator MKK6 are rapidly activated in response to TGF-beta.
  Evidence (PMID 20551513; Homo sapiens): Expression of a constitutively active mutant of MKK6 (MKK6-glu) (39), but not a kinase-inactive mutant of MKK6 (MKK6-K82A) (39), strongly promoted human MSC differentiation to osteoblasts as shown by increased ALP activity and extracellular matrix mineralization (Figure 4E). Furthermore, MKK6-glu–expressing osteoblasts were treated with inhibitors of p38, JNK, and MEK (Figure 4F). Only treatment with the p38 inhibitor SB203580 blocked the effects of MKK6-glu.
11. ERK1/2 (protein family: MAPK3, MAPK1) down-regulates the activity of MEK1/2 (protein family) by phosphorylation.
  Evidence (PMID 10567369; Homo sapiens, HEK-293 cell): An ERK2-binding site at the N terminus of MEK1 was reported to mediate their stable association. We examined the importance of this binding site in the feedback phosphorylation of mek1 on thr(292) and thr(386) by erk2
  Evidence (PMID 14993270; Chlorocebus aethiops, COS cell): We propose that activation of erk during adhesion creates a feedback system in which erk phosphorylates mek1 on t292, and this in turn blocks additional s298 phosphorylation in response to integrin signaling.
12. ERK1/2 (protein family) up-regulates AP1 (complex) by phosphorylation at Thr331 (CTPVVTCtPSCTAYT), Ser374 (PSSDSLSsPTLLAL), Thr232 (GGLPEVAtPESEEAF), Thr325 (TELEPLCtPVVTCTP).
  Evidence (PMID 12972619; Homo sapiens): In a previous study we have observed that exposure of nih 3t3 cells to pdgf or serum leads to c-fos phosphorylation by erk on specific residues, thr232, thr325, thr331, and ser374, within the cooh-terminal c-fos tad we have recently shown that erk phosphorylates multiple residues within the carboxylterminal transactivation domain (tad) of c-fos, thus resulting in its increased transcriptional activity.
  Evidence (PMID 7816602; Homo sapiens): Phosphorylation of the c-fos and c-jun hob1 motif stimulates its activation capacity here we show that the hob1-containing activation domain of c-fos is stimulated by ha-ras in vivo and phosphorylated by a map kinase family member in vitro and that mutating t232 to ala abolishes both functions.
13. ERK1/2 (protein family) down-regulates MAPK14 (indirect).
  Evidence (PMID 11842088; Homo sapiens, macrophage): In addition, immunoblot and immunostaining analysis revealed that phosphorylation of erk was increased by treatment with sb203580;whereas pd98059 increased the phosphorylation of p38, which implies a seesaw-like balance between erk and p38 phosphorylation.
14. TLRs (protein family: TLR4, TLR3, TLR5, TLR2, TLR1, TLR10, TLR9, TLR8, TLR7, TLR6) up-regulates the activity of TLRs (protein family) by binding.
  Evidence (PMID 24352680; Homo sapiens): Upon activation, tlrs hetero- or homodimerize inducing the recruitment of adaptor proteins via the cytoplasmic tir domain
15. TLRs (protein family) up-regulates Immune_response (phenotype) (indirect).
  Evidence (PMID 20404851; Homo sapiens): The negative regulation of TLR-induced responses is important for sup- pressing inflammation and deleterious immune responses.
16. TLRs (protein family) up-regulates the activity of TICAM2 by binding.
  Evidence (PMID 20404851; Homo sapiens): These differences are explained by the discovery of TIR domain'containing adaptor molecules, including MyD88, TIRAP (Mal), TRIF and TRAM, which are recruited by distinct TLRs and activate distinct signaling pathways
17. TLRs (protein family) up-regulates Interferon_Production (phenotype) (indirect).
  Evidence (PMID 20404851; Homo sapiens): TLR signaling pathways can be largely classified as either MyD88-dependent pathways, which drive the induction of inflammatory cytokines, or TRIF-dependent pathways, which are responsible for the induction of type I interferon as well as inflammatory cytokines3.
18. TLRs (protein family) up-regulates the activity of MYD88 by binding.
  Evidence (PMID 22664090; Mus musculus): To initiate the innate immune response, Toll-like receptors (TLRs) associate with cytoplasmic adaptor proteins through TIR (Toll/interleukin-1 receptor) domain interactions. The four principal signaling adaptor proteins include MyD88, MAL, TRIF and TRAM, and the fifth protein SARM, involved in negative regulation of TLR pathways, is usually considered a part of the TIR domain-containing adaptor protein group
19. TLRs (protein family) up-regulates the activity of TIRAP by binding.
  Evidence (PMID 20404851; Homo sapiens): These differences are explained by the discovery of TIR domain'containing adaptor molecules, including MyD88, TIRAP (Mal), TRIF and TRAM, which are recruited by distinct TLRs and activate distinct signaling pathways
20. TLRs (protein family) up-regulates the activity of TICAM1 by binding.
  Evidence (PMID 22664090; Mus musculus): To initiate the innate immune response, Toll-like receptors (TLRs) associate with cytoplasmic adaptor proteins through TIR (Toll/interleukin-1 receptor) domain interactions. The four principal signaling adaptor proteins include MyD88, MAL, TRIF and TRAM, and the fifth protein SARM, involved in negative regulation of TLR pathways, is usually considered a part of the TIR domain-containing adaptor protein group
21. MEK1/2 (protein family: MAP2K2, MAP2K1) up-regulates the activity of ERK1/2 (protein family) by phosphorylation.
  Evidence (PMID 11730323; Mus musculus): Raf proteins have been shown to phosphorylate and activate MAPKKs (MAP kinase kinases) called MEKs (MAPK or ERK kinases) which in turn phosphorylate and activate MAPKs (MAP kinases) called ERKs
22. MEK1/2 (protein family) down-regulates MEK1/2 (protein family) (indirect).
  Evidence (PMID 18481201; Homo sapiens): Pd98059, a specific inhibitor of mek in addition, immunoblot and immunostaining analysis revealed that phosphorylation of erk was increased by treatment with sb203580;whereas pd98059 increased the phosphorylation of p38, which implies a seesaw-like balance between erk and p38 phosphorylation.
23. MEK1/2 (protein family) up-regulates ERK1/2 (protein family) by phosphorylation.
  Evidence (PMID 11971971; Homo sapiens): Mapk1 is phosphorylated by map2k1/mek1 and map2k2/mek2 on thr-185 and tyr-187 in response to external stimuli like insulin or ngf. Both phosphorylations are required for activity.
24. MAPK8 (Mitogen-activated protein kinase 8) up-regulates the activity of AP1 (complex) by phosphorylation at Ser73 (VGLLKLAsPELERLI), Ser63 (KNSDLLTsPDVGLLK).
  Evidence (PMID 8137421; Chlorocebus aethiops, COS-7 cell): JNK1 binds to the c-Jun transactivation domain and phosphorylates it on Ser-63 and Ser-73. The effect on AP-1 transcriptional activity results, in part, from enhanced phosphorylation of the c-Jun NH2-terminal activation domain.
  Evidence (PMID 8137421; Chlorocebus aethiops, COS cell): The jnk-mediated phosphorylation of both ser63 and ser73 within the transactivation domain of c-jun potentiates its transcriptional activity.
25. MAPK8 up-regulates IRF3 by phosphorylation at Ser173 (PCPQPLRsPSLDNPT).
  Evidence (PMID 19153595; Homo sapiens): In this study, we show that another kinase, c-jun-nh(2)-terminal kinase (jnk), phosphorylates irf3 on its n-terminal serine 173 residuejnk1 can synergize the action of irf3(5d), but not the s173a-irf3(5d) mutant
26. MAPK8 down-regulates the activity of SARM1 by phosphorylation at Ser548 (AAREMLHsPLPCTGG).
  Evidence (PMID 30333228): C-Jun N-terminal kinase (JNK)-mediated phosphorylation of SARM1 regulates NAD+ cleavage activity to inhibit mitochondrial respiration Here, we report that NAD+ cleavage activity of SARM1 is regulated by its own phosphorylation at serine 548. The phosphorylation of SARM1 was mediated by c-jun N-terminal kinase (JNK) under oxidative stress conditions, resulting in inhibition of mitochondrial respiration concomitant with enhanced activity of NAD+ cleavage. Nonphosphorylatable mutation of Ser-548 or treatment with a JNK inhibitor decreased SARM1 activity.
27. TIRAP (Toll/interleukin-1 receptor domain-containing adapter protein) up-regulates the activity of MYD88 by binding.
  Evidence (PMID 11544529; Homo sapiens): Here we describe a protein, Mal (MyD88-adapter-like), which joins MyD88 as a cytoplasmic TlR-domain-containing protein in the human genome. Mal activates NF-_B, Jun amino-terminal kinase and extracellular signal-regulated kinase-1 and -2.
  Evidence (PMID 25948473; Homo sapiens): Stimulation of Toll-like receptor (TLR) 4 leads to the activation of both MyD88-dependent and MyD88-independent pathways through the recruitment of adaptors TIRAP/MyD88 and TRIF/TRAM, respectively.
28. TIRAP up-regulates the activity of TRAF6 by binding.
  Evidence (PMID 19592497; Homo sapiens, BTO:0006328): Mal interaction with TRAF6 is required for NF-κB transactivation
29. MAPK14 (Mitogen-activated protein kinase 14) down-regulates the activity of MEK1/2 (protein family) (indirect).
  Evidence (PMID 12839928; Homo sapiens, skin fibroblast): Activation of p38 MAPK is required for arsenite-induced apoptosis and MEK1,2 dephosphorylation in human skin fibroblasts. Our data suggest the presence of a continuous negative feedback from p38α and p38β to MEK1,2 as simultaneous inhibition of p38α and p38β isoforms in normal quiescent cells resulted in accumulation of phosphorylated MEK1,2 (Fig. 2A) ⇓ . This negative regulation of MEK1,2 in normal cells could be considered a means to control MEK1,2-mediated proliferation and expression of transformation-related genes.
30. TICAM2 (TIR domain-containing adapter molecule 2) up-regulates the activity of TICAM1 by binding.
  Evidence (PMID 14519765; Homo sapiens, macrophage): Tram binds trif directly and recruits it to tlr4
31. TICAM1 (TIR domain-containing adapter molecule 1) up-regulates the activity of TBK1 by binding.
  Evidence (PMID 14530355; Homo sapiens, HEK-293 cell): Toll/il-1 receptor domain-containing adaptor inducing ifn-beta (trif) associates with tnf receptor-associated factor 6 and tank-binding kinase 1, and activates two distinct transcription factors, nf-kappa b and ifn-regulatory factor-3, in the toll-like receptor signaling
32. MYD88 (Myeloid differentiation primary response protein MyD88) up-regulates the activity of IRAK1 by binding.
  Evidence (PMID 39619146; Homo sapiens, intestinal epithelial cell): MyD88 recruits and activates IL-1 receptor-associated kinase-1 (IRAK-1), which subsequently leads to the activation of TNF receptor-associated factor 6 (TRAF6).
  Evidence (PMID 10217414; Mus musculus, EL-4 cell): Interleukin-1 (il-1) stimulates the association of the il-1 receptor-associated protein kinase (irak) with the heterodimer of il-iri and il-iracp via the adapter protein myd88. Myd88 binds to both irak (il-1 receptor-associated kinase) and the heterocomplex (the signaling complex) of the two receptor chains and thereby mediates the association of irak with the receptor.
33. MYD88 up-regulates the activity of TRAF6 by binding.
  Evidence (PMID 28404732; Homo sapiens): In innate immunity, nearly all Toll-like receptors (TLRs), as well as the receptors of the interleukin 1 (IL-1) family of cytokines, initiate signaling by recruiting the adaptor protein MyD88. This is followed by the interaction of IL-1-receptor (IL-R)-associated kinase 4 (IRAK4) with MyD88 and then the interaction of other IRAK family members with IRAK4, to form an oligomeric complex, termed the Myddosome (8, 9). IRAK1 and IRAK2 can then interact with TRAF6 (10, 11) and induce TRAF6 dimerization (12), which triggers the activation of its E3 ligase activity
34. AP1 (complex: FOS, JUN) up-regulates the activity of Immune_response (phenotype) (indirect).
  Evidence (PMID 31340499; Homo sapiens): AP-1 Transcription Factors as Regulators of Immune Responses in Cancer
  Evidence (PMID 21561061; Homo sapiens): AP-1 regulates transcription of many genes involved in viralpathogenesis, including pro-inflammatory and antiviral cytokineslike IL-6,33IL-8,34RANTES,35MCP-1,19interferons,9etc., thatare characteristic of an infection. SARS pathology is the result ofan exacerbated pro-inflammatory immune response by cytokinesin the lungs of patients and in infected animal models.
35. IRAK1 (Interleukin-1 receptor-associated kinase 1) up-regulates the activity of IRAK1 by phosphorylation at Thr387 (RTQTVRGtLAYLPEE), Thr209 (LCEISRGtHNFSEEL), Thr66 (CERSGQRtASVLWPW), Ser376 (GSSPSQSsMVARTQT).
  Evidence (PMID 14625308; Homo sapiens): Sequential autophosphorylation steps in the interleukin-1 receptor-associated kinase-1 regulate its availability as an adapter in interleukin-1 signalingthis identifies irak-1 as a novel type of adapter protein, which employs its own kinase activity to introduce negative charges adjacent to the protein interaction domain, which anchors irak-1 at the active receptor complex. Thus, irak-1 regulates its own availability as an adapter molecule by sequential autophosphorylation.
  Evidence (PMID 11960013; in vitro): In vitro the IRAK-1 activation loop is a good substrate for IRAK-4, and that T387 and S376 are the main sites of phosphorylation by both IRAK-1 and IRAK-4.
  Evidence (PMID 14625308; Homo sapiens, HEK-293 cell): Sequential autophosphorylation steps in the interleukin-1 receptor-associated kinase-1 regulate its availability as an adapter in interleukin-1 signalingthis identifies irak-1 as a novel type of adapter protein, which employs its own kinase activity to introduce negative charges adjacent to the protein interaction domain, which anchors irak-1 at the active receptor complex. Thus, irak-1 regulates its own availability as an adapter molecule by sequential autophosphorylation
  Evidence (PMID 12138165; Chlorocebus aethiops, COS-1 cell): T66E mutations interfered with the ability of IRAK to autophosphorylate. Thr-66 mutations abolished the capacity of IRAK to dimerize.
36. IRAK1 up-regulates the activity of TRAF6 by binding.
  Evidence (PMID 8837778; Homo sapiens, HEK-293 cell): Il-1 treatment of 293 cells induces the association of traf6 with irak.
  Evidence (PMID 12242293; Homo sapiens): We now find that the phosphorylated IRAK in turn recruits TRAF6 to the receptor complex (complex I), which differs from the previous concept that IRAK interacts with TRAF6 after it leaves the receptor. IRAK then brings TRAF6 to TAK1
37. IRF3 (Interferon regulatory factor 3) up-regulates Interferon_Production (phenotype) (indirect).
  Evidence (PMID 20610653; Mus musculus, MEF cell): Type 1 IFNs are induced in a cell type-specific manner through Toll-like receptor and RIG-I-like receptor pathways, both of which activate interferon regulatory factors (IRFs) and nuclear factor _B (NF-_B) transcription factors.
38. IRF3 up-regulates Immune_response (phenotype) (indirect).
  Evidence (PMID 12692549; Homo sapiens): The transcription factors interferon regulatory factor 3 (IRF3) and NF-B are required for the expression of many genes involved in the innate immune response.
39. SARM1 (NAD(+) hydrolase SARM1) down-regulates TICAM1 by binding.
  Evidence (PMID 17667936; Mus musculus): SARM utilizes its TIR domain to negatively regulate TRIF
40. TBK1 (Serine/threonine-protein kinase TBK1) up-regulates the activity of IRF3 by phosphorylation at Ser405 (SHPLSLTsDQYKAYL), Ser396 (NTVDLHIsNSHPLSL), Ser386 (ARVGGASsLENTVDL), Ser398 (VDLHISNsHPLSLTS), Ser402 (ISNSHPLsLTSDQYK), Ser385 (MARVGGAsSLENTVD), Thr404 (NSHPLSLtSDQYKAY).
  Evidence (PMID 18440553; in vitro): Virus-induced phosphoactivation of irf-3, thought to be mediated directly or indirectly by ikk? And/or tbk1 occurs in the c-terminal region of irf-3 at seven ser/thr residues, 385sslentvdlhisnshplslts405 (fig. 1a).Within This region, irf-3 has two phosphorylation sites: site 1 includes ser385 and ser386, whereas site 2 includes ser396, ser398, ser402, ser405, and thr404.
  Evidence (PMID 14679297; Homo sapiens, T-lymphocyte): We show that purified recombinant ikk-epsilon and tbk1 directly phosphorylate the critical serine residues in irf3 allowing its translocation into the nucleus and production of interferon type i.
  Evidence (PMID 24622840; Homo sapiens): STING recruits TBK1 and IKKε and forms the TBK1-IKKε complex via the association with TRAF3. The TBK1 complex induces the phosphorylation, dimerization, and nuclear translocation of IRF3.
41. TBK1 up-regulates the activity of IKBKE by binding.
  Evidence (PMID 18353649; Homo sapiens): Whereas nemo assembles some but not all ikk complexes [12,13], recent reports provide strong experimental evidence for a role of tank [also called traf-interacting protein (i-traf)], nak-associated protein (nap1) and similar to nap1 tbk1 adaptor (sintbad) in the assembly of tbk1 and ikk-e kinase complexes that phosphorylate irf3 and irf7 and promote type i ifn gene induction
42. TBK1 destabilizes NFKBIA by phosphorylation at Ser36 (RHDSGLDsMKDEEYE).
  Evidence (PMID 11815618; Homo sapiens): Nuclear factor-kappaB activation depends on phosphorylation and degradation of its inhibitor protein, IkapapB. TBK-1 and IKK-i phosphorylate Ser36 of IkappaBalpha.
43. TBK1 up-regulates the activity of NfKb-p65/p50 (complex) by phosphorylation.
  Evidence (PMID 15489227; Homo sapiens): Constitutive and interleukin-1-inducible Phosphorylation of p65 NF-{kappa}B at Serine 536 Is Mediated by Multiple Protein Kinases Including I{kappa}B Kinase (IKK)-{alpha}, IKK{beta}, IKK{epsilon}, TRAF Family Member-Associated (TANK)-binding Kinase 1 (TBK1). Overexpressed ikkepsilon and tbk1 phosphorylate ser-536 in vivo and in vitro.
44. TRAF6 (TNF receptor-associated factor 6) up-regulates TICAM1 by polyubiquitination.
  Evidence (PMID 20047764; Homo sapiens): Here, we show that the TRAF family proteins directly bind TICAM-1 and demonstrate that TRAF2 and TRAF6 bind different sites of the N-terminal TICAM-1 and accelerate its polyubiquitination. we speculate that polyubiquitination of TICAM-1 by TRAF2 and TRAF6 is required for TICAM-1 to induce IRF-3 and NF-κB activation. This is supported by the observation that polyubiquitination of TICAM-1 was required for TRAF3-binding to TICAM-1
45. TRAF6 up-regulates the activity of IRAK1 by ubiquitination at Lys134 (AEAWSPRkLPSSAST), Lys180 (SPAPSSTkPGPESSV).
  Evidence (PMID 18347055; Homo sapiens, HEK-293 cell): K63-linked polyubiquitination of proximal signaling proteins is a common mechanism used by diverse innate immune receptors for recruiting IKK and activating NF-_B
46. TRAF6 up-regulates the activity of TRAF6 by ubiquitination.
  Evidence (PMID 18758450; Homo sapiens): Here we report that the ubiquitin ligase (e3) traf6 interacts with a consensus motif present in tbetari. The tbetari-traf6 interaction is required for tgf-beta-induced autoubiquitylation of traf6 and subsequent activation of the tak1-p38/jnk pathway, which leads to apoptosis.
  Evidence (PMID 17135271; Homo sapiens, HEK-293 cell): These data establish a signaling cascade in which regulated site-specific Lys-63-linked TRAF6 auto-ubiquitination is the critical upstream mediator of IKK.
47. TRAF6 up-regulates the activity of MAP3K7 by ubiquitination at Lys34 (NFEEIDYkEIEVEEV).
  Evidence (PMID 18758450; Homo sapiens): Intriguingly, TGF-beta-induced TRAF6-mediated Lys 63-linked polyubiquitylation of TAK1 Lys 34 correlates with TAK1 activation. Our data show that TGF-beta specifically activates TAK1 through interaction of TbetaRI with TRAF6, whereas activation of Smad2 is not dependent on TRAF6.
48. TRAF6 up-regulates the activity of MAP3K8 (indirect).
  Evidence (PMID 16371247; Homo sapiens, HEK-293 cell): The activation of Cot-MKK1-ERK1/ERK2 signalling pathway by IL-1 is dependent on the activity of the transducer protein TRAF6.
49. MAP3K7 (Mitogen-activated protein kinase kinase kinase 7) up-regulates the activity of MAP2K6 by phosphorylation.
  Evidence (PMID 11460167; Homo sapiens): The activity of tak1 to phosphorylate mkk6, which activates the jnk-p38 kinase pathway, is directly regulated by k63-linked polyubiquitination
  Evidence (PMID 21902831; Homo sapiens): Tak1 can phosphorylate and activate map kinase kinase 3/6 (mkk3/6), and numerous studies have demonstrated a requirement for mkk3/6 activity in the initiation of myoblast differentiation, again in a p38-dependent manner.
50. MAP3K7 up-regulates the activity of MAP2K7 by phosphorylation.
  Evidence (PMID 21552290; Homo sapiens): TAK1 also phosphorylates and activates MKK6 and MKK7, leading to the activation of p38 and JNK kinase pathways, which may also contribute to disease pathogenesis (
  Evidence (PMID 17110930; Homo sapiens, HEK-293 cell): Upon TNFα stimulation, MEKK1, ASK1, and TAK1 phosphorylate and activate MKK7, which in turn activates JNK
51. MAP3K7 up-regulates the activity of MAP3K7 by phosphorylation at Ser192 (HMTNNKGsAAWMAPE), Thr178 (LKICDFGtACDIQTH), Thr184 (GTACDIQtHMTNNKG), Thr187 (CDIQTHMtNNKGSAA).
  Evidence (PMID 10702308; Homo sapiens): A mutant of TAK1 that lacks kinase activity is not phosphorylated either following IL-1 treatment or when coexpressed with TAB1, indicating that TAK1 phosphorylation is due to autophosphorylation. Furthermore, mutation to alanine of a conserved serine residue (Ser-192) in the activation loop between kinase domains VII and VIII abolishes both phosphorylation and activation of TAK1. These results suggest that IL-1 and ectopic expression of TAB1 both activate TAK1 via autophosphorylation of Ser-192.
  Evidence (PMID 20538596; in vitro): Analyses of phosphorylation site mutants of the activation segment indicate that autophosphorylation of Ser-192 precedes TAB1 phosphorylation and is followed by sequential phosphorylation of Thr-178, Thr-187, and finally Thr-184. Finally, we present a model for the chronological order of events governing TAB1-induced TAK1 autoactivation.
52. MAP3K7 up-regulates the activity of NfKb-p65/p50 (complex) (indirect).
  Evidence (PMID 9480845; Homo sapiens): Overexpression of tak1 together with its activator protein, tak1 binding protein 1 (tab1), induced the nuclear translocation of nf-kappa b p50/p65 heterodimer accompanied by the degradation of i kappa b alpha and i kappa b beta, and the expression of kappa b-dependent reporter gene...[]...These Results suggest that tak1 induces nf-kappa b activation through a novel nik-independent signaling pathway
53. MAP3K7 destabilizes NFKBIA (indirect).
  Evidence (PMID 9480845; Homo sapiens, HeLa cell): Overexpression of tak1 together with its activator protein, tak1 binding protein 1 (tab1), induced the nuclear translocation of nf-kappa b p50/p65 heterodimer accompanied by the degradation of i kappa b alpha and i kappa b beta, and the expression of kappa b-dependent reporter gene.
54. MAP3K7 up-regulates the activity of IKK-complex (complex) by phosphorylation.
  Evidence (PMID 21232017; Homo sapiens): Tak1 become activated and then phosphorilates and activates ikk2 whic in turn now phosphorylates ikba, marking it for k48-ubiquitination and proteasomal degradation.
  Evidence (PMID 21133840; Homo sapiens): RIP-1 recruitment of MEKK-3 and transforming growth factor-beta (TGFbeta)-activated kinase (TAK1) subsequently activates the IKK (inhibitor of κB kinase) complex
55. MAP3K7 up-regulates the activity of MAP2K3 by phosphorylation.
  Evidence (PMID 21902831; Homo sapiens, myoblast): TAK1 can phosphorylate and activate MAP kinase kinase 3/6 (MKK3/6), and numerous studies have demonstrated a requirement for MKK3/6 activity in the initiation of myoblast differentiation, again in a p38-dependent manner.
  Evidence (PMID 17299140; Mus musculus): Taken together, our data indicate that TAK1 and TAB1 play a pivotal role as upstream signal transducers activating the MKK3-p38 MAPK signaling cascade that leads to the induction of type I collagen expression by TGF-beta(1). In addition, our findings also suggest that TAK1 has a novel function in regulation of the steady-state protein levels of MKK3 and p38 MAPK.
56. MAP3K7 up-regulates IKK-complex (complex) by phosphorylation.
  Evidence (PMID 11460167; Homo sapiens): Tak1 kinase complex phosphorylates and activates ikk in a manner that depends on traf6 and ubc13-uev1a
57. NFKBIA (NF-kappa-B inhibitor alpha) down-regulates the activity of NfKb-p65/p50 (complex) by binding.
  Evidence (PMID 9914500; Homo sapiens): In nonstimulated cells, nf-kappab is present in the cytosol where it is complexed to its inhibitor ikappab however, we found that only one of the activities, namely the ikk1/2 complex, exists as a pre-assembled kinase-substrate complex in which the ikks are directly or indirectly associated with several nf-kappab-related and ikappab-related proteins: rela, relb, crel, p100, p105, ikappa balpha, ikappa bbeta and ikappa bepsilon.
  Evidence (PMID 1340770; Homo sapiens): Nf-kappa b is an inducible transcription factor comprised of a 50-kd (p50) and a 65-kd (p65) subunit. Induction of nf-kappa b activity, which is a critical event in many signal transduction pathways, involves release from a cytoplasmic inhibitory protein, i kappa b, followed by translocation of the active transcription factor complex into the nucleus. we demonstrate by in vitro and in vivo methods that the recently cloned i kappa b/mad-3 interacts with both the p50 and p65 subunits of nf-kappa b
58. MAP3K8 (Mitogen-activated protein kinase kinase kinase 8) up-regulates the activity of ERK1/2 (protein family) (indirect).
  Evidence (PMID 16484370; Mus musculus, B-lymphocyte, macrophage): Mitogen-activated protein 3 kinase Tpl2, levels of which are markedly reduced in nfkb1(-/-) cells, is required for extracellular signal-regulated kinase (ERK) activation in bone marrow-derived macrophages and B cells stimulated with diverse TLR ligands
59. MAP3K8 up-regulates MEK1/2 (protein family) by phosphorylation.
  Evidence (PMID 8131746; Homo sapiens): Activation of mek family kinases requires phosphorylation of two conserved ser/thr residues.Phosphopeptide analysis demonstrated that serine residues 218 and 222 of human mek1 are the primary sites for phosphorylation by c-raf
  Evidence (PMID 15466476; Homo sapiens, HEK-293 cell): Cot proteins were used in an in vitro kinase assay using mek as a substrate. Samples were analyzed by western blotting. As seen in the cascade activity assay only wild-type cot was active against mekregulation of cot is of great interest to the signaling field since the cot/mek/erk pathway potentially plays a role in the etiology of inflammatory autoimmune diseases.
60. IKBKE (Inhibitor of nuclear factor kappa-B kinase subunit epsilon) up-regulates the activity of IRF3 by phosphorylation at Ser386 (ARVGGASsLENTVDL), Thr404 (NSHPLSLtSDQYKAY), Ser398 (VDLHISNsHPLSLTS), Ser402 (ISNSHPLsLTSDQYK), Ser385 (MARVGGAsSLENTVD), Ser396 (NTVDLHIsNSHPLSL), Ser405 (SHPLSLTsDQYKAYL).
  Evidence (PMID 18440553; in vitro): Virus-induced phosphoactivation of irf-3, thought to be mediated directly or indirectly by ikk? And/or tbk1 occurs in the c-terminal region of irf-3 at seven ser/thr residues, 385sslentvdlhisnshplslts405 (fig. 1a).Within This region, irf-3 has two phosphorylation sites: site 1 includes ser385 and ser386, whereas site 2 includes ser396, ser398, ser402, ser405, and thr404.
  Evidence (PMID 18440553; in vitro): Virus-induced phosphoactivation of irf-3, thought to be mediated directly or indirectly by ikkepsilon And/or tbk1 occurs in the c-terminal region of irf-3 at seven ser/thr residues, 385sslentvdlhisnshplslts405 (fig. 1a).Within This region, irf-3 has two phosphorylation sites: site 1 includes ser385 and ser386, whereas site 2 includes ser396, ser398, ser402, ser405, and thr404.
61. IKBKE up-regulates the activity of TBK1 by binding.
  Evidence (PMID 24622840; Homo sapiens): STING recruits TBK1 and IKKε and forms the TBK1-IKKε complex via the association with TRAF3. The TBK1 complex induces the phosphorylation, dimerization, and nuclear translocation of IRF3.
62. IKBKE up-regulates the activity of NfKb-p65/p50 (complex) by phosphorylation.
  Evidence (PMID 15489227; Homo sapiens): Constitutive and interleukin-1-inducible Phosphorylation of p65 NF-{kappa}B at Serine 536 Is Mediated by Multiple Protein Kinases Including I{kappa}B Kinase (IKK)-{alpha}, IKK{beta}, IKK{epsilon}, TRAF Family Member-Associated (TANK)-binding Kinase 1 (TBK1). Overexpressed ikkepsilon and tbk1 phosphorylate ser-536 in vivo and in vitro.
63. IKBKE destabilizes NFKBIA by phosphorylation at Ser36 (RHDSGLDsMKDEEYE).
  Evidence (PMID 20717897; Homo sapiens, macrophage): The activated ikk complex then phosphorylates ikbalfa (an inhibitor of nf-kb) thereby targeting it for ubiquitination and proteasomal degradation.
  Evidence (PMID 11815618): Nuclear factor-kappaB activation depends on phosphorylation and degradation of its inhibitor protein, IkapapB.  TBK-1 and IKK-i phosphorylate Ser36 of IkappaBalpha.
64. IKBKE up-regulates the activity of IKBKE by phosphorylation at Thr501 (ELRSRLRtLAEVLSR).
  Evidence (PMID 24882218; Homo sapiens, A-549 cell): As previously reported, IKKε underwent rapid activation by auto-phosphorylation on T501 upon IFNβ treatment of control A549 cells, which was impaired by TRIM6si (Figure 4D)
65. NfKb-p65/p50 (complex: NFKB1, RELA) up-regulates Immune_response (phenotype) (indirect).
  Evidence (PMID 12692549; Homo sapiens): The transcription factors interferon regulatory factor 3 (IRF3) and NF-B are required for the expression of many genes involved in the innate immune response.
66. NfKb-p65/p50 (complex) up-regulates Interferon_Production (phenotype) (indirect).
  Evidence (PMID 20610653; Mus musculus, MEF cell): Type 1 IFNs are induced in a cell type-specific manner through Toll-like receptor and RIG-I-like receptor pathways, both of which activate interferon regulatory factors (IRFs) and nuclear factor _B (NF-_B) transcription factors.
67. NfKb-p65/p50 (complex) down-regulates MAP3K8 by binding.
  Evidence (PMID 22435554; Homo sapiens): Tpl-2 is stoichiometrically complexed with the nf-kb inhibitory protein, nf-kb1 p105, and the ubiquitin-binding protein abin-2, both of which are required to maintain tpl-2 protein stability. Binding to p105 also prevents tpl-2 from phosphorylating mek
68. MAP2K3 (Dual specificity mitogen-activated protein kinase kinase 3) up-regulates the activity of MAPK14 by phosphorylation at Tyr182 (TDDEMTGyVATRWYR), Thr180 (RHTDDEMtGYVATRW).
  Evidence (PMID 8622669; Homo sapiens): Mkk3 is a protein kinase that phosphorylates and activates p38 map kinase but does not phosphorylate the related jnk or erk map kinases.
  Evidence (PMID 7839144; Chlorocebus aethiops): Two human MAP kinase kinases (MKK3 and MKK4) were cloned that phosphorylate and activate p38 MAP kinase.
  Evidence (PMID 8622669; Homo sapiens): Mkk3 is a protein kinase that phosphorylates and activates p38 map kinase but does not phosphorylate the related jnk or erk map kinases. MKK3 is therefore a specific activator of p38 MAP kinase that is independent of the JNK and ERK signaling pathways.
  Evidence (PMID 7535770; Homo sapiens, neutrophil, macrophage, monocyte): Recently, two map kinase kinases (mkk3 and mkk4) that activate p38 map kinase have been identified. the mechanism of p38 activation is mediated by dual phosphorylation on thr-180 and tyr-182.
69. IKK-complex (complex: IKBKB, CHUK, IKBKG) down-regulates NFKBIA by phosphorylation at Ser32 (LLDDRHDsGLDSMKD), Ser36 (RHDSGLDsMKDEEYE).
  Evidence (PMID 9346241; Homo sapiens): We described the purification of a 900 kda protein kinase complex, the ikb kinase (ikk), that phosphorylates ikbalfa and ikbbeta at the sites that mediate their ubiquitination and degradation
  Evidence (PMID 21232017; Homo sapiens): Tak1 become activated and then phosphorilates and activates ikk2 which in turn now phosphorylates ikba, marking it for k48-ubiquitination and proteasomal degradation
70. IKK-complex (complex) up-regulates NfKb-p65/p50 (complex) by phosphorylation.
  Evidence (PMID 15489227; Homo sapiens): Chromatographic fractionation of cell extracts allowed the identification of two distinct enzymatic activities phosphorylating ser-536. Peak 1 represents an unknown kinase, whereas peak 2 contained ikkalpha, ikkbeta, ikkepsilon, and tbk1. collectively, our results provide evidence for at least five kinases that converge on ser-536 of p65 and a novel function for this phosphorylation site in the recruitment of components of the basal transcriptional machinery to the interleukin-8 promoter.
  Evidence (PMID 19609947; Homo sapiens, HEK-293 cell): Our data suggest that the stimulation of nfkb by akt is dependent on the phosphorylation of p65 at s534, mediated by ikk (ikb kinase) alfa and beta.
71. IKK-complex (complex) destabilizes NFKBIA by phosphorylation at Ser36 (RHDSGLDsMKDEEYE).
  Evidence (PMID 9346241; Homo sapiens, HeLa cell): We described the purification of a 900 kda protein kinase complex, the ikb kinase (ikk), that phosphorylates ikbalfa and ikbbeta at the sites that mediate their ubiquitination and degradation
72. IKK-complex (complex) down-regulates IKK-complex (complex) by phosphorylation.
  Evidence (PMID 10195894; Homo sapiens): Once activated, ikkbeta autophosphorylated at a carboxyl-terminal serine cluster. Such phosphorylation decreased ikk activity and may prevent prolonged activation of the inflammatory response

Genes: CHUK, FOS, IKBKB, IKBKE, IKBKG, IRAK1, IRF3, JUN, MAP2K1, MAP2K2, MAP2K3, MAP2K6, MAP2K7, MAP3K1, MAP3K7, MAP3K8, MAPK1, MAPK14, MAPK3, MAPK8, MYD88, NFKB1, NFKBIA, RELA, SARM1, TBK1, TICAM1, TICAM2, TIRAP, TLR1, TLR10, TLR2, TLR3, TLR4, TLR5, TLR6, TLR7, TLR8, TLR9, TRAF6